Caption: Stabilization of HIF-1 promotes longevity by a mechanism distinct from both insulin-like signaling and dietary restriction (DR). HIF-1 also negatively impacts longevity by repressing nuclear localization and activation of DAF-16, in a temperature-dependent manner. HIF-1 also interacts with TOR/Raptor and the DR pathway, but in a complex manner dependent on additional experimental variables that are currently unknown (represented by dashed lines).
Paper: HIF-1 modulates longevity and healthspan in a temperature-dependent manner. Scott F. Leiser, et al. Aging Cell. ;10(2):318-326. PMC3980873, Figure 8
Pathway figure: HIF-1 modulates longevity and healthspan in a temperature-dependent manner
